The Multidrug/Oligosaccharidyl-lipid/Polysaccharide (MOP) Flippase Superfamily (TC 2.A.66) (part 1 of 2)
============================================================

Transporter Classification Database family. Class 2: Electrochemical Potential-driven Transporters; subclass 2.A: Porters (uniporters, symporters, antiporters). Superfamily: Multidrug/Oligosaccharidyl-lipid/Polysaccharide Flippase (MOP) Superfamily. 134 transport systems.

Subfamily 2.A.66.1: The Multi Antimicrobial Extrusion (MATE) Family

2.A.66.1.1  Drug:Na+ antiporter (norfloxacin, ethidium, kanamycin, ciprofloxin, streptomycin efflux pump), NorM. Transport is dependent on Na+, and several essential residiues have been identified. Specifically, Asp32, Glu251, and Asp367 are involved in the Na+-dependent drug transport process. (Otsuka et al. 2005).
Example: NorM of Vibrio parahaemolyticus (O82855) [Bacteria]
Substrates: sodium(1+), norfloxacin, streptomycin, kanamycin, ethidium
Protein: norM (O82855) - Multidrug resistance protein NorM - Vibrio parahaemolyticus serotype O3:K6 (strain RIMD 2210633) - 12 TMS - Cell inner membrane / Multi-pass membrane protein
PMIDs: 9661020, 12620739, 9987140, 11073914
Pfam: PF01554

2.A.66.1.2  Drug:Na+ antiporter, VcmA (exports norfloxacin, ciprofloxacin, ofloxacin, daunomycin, doxorubicin, streptomycin, kanamycin, ethidium, 4',6'-diamidino-2-phenylindole, Hoechst 33342 and acriflavin). The 3-d x-ray structure (3.65Å resolution) is available (He et al., 2010). Ion binding and internal hydration have been studied by molecular dynamics simulations (Vanni et al., 2012). NorM simultaneously couples drug export to the sodium-motive force and the proton-motive force. Residues involved and protein regions that play important roles in Na+ or H+ binding have been identified (Jin et al. 2014). Na+- and H+-driven conformational changes are facilitated by a network of polar residues in the N-terminal domain cavity, whereas conserved carboxylates buried in the C-terminal domain are critical for stabilizing the drug-bound state. These results establish the role of ion-coupled conformational dynamics in the functional cycle and implicate H+ in the doxorubicin release mechanism (Claxton et al. 2018).
Example: VcmA (NorM) of Vibrio cholerae non-01 [Bacteria]
Substrates: 3,6-diamino-10-methylacridinium chloride, sodium(1+), 2'-(4-ethoxyphenyl)-5-(4-methylpiperazin-1-yl)-2,5'-bibenzimidazole, ofloxacin, ciprofloxacin, norfloxacin, doxorubicin, streptomycin, kanamycin, daunorubicin, ethidium
Protein: norM (Q9KRU4) - Multidrug resistance protein NorM - Vibrio cholerae serotype O1 (strain ATCC 39315 / El Tor Inaba N16961) - 12 TMS - Cell inner membrane / Multi-pass membrane protein
Structures: 3mkt
PMIDs: 11583854, 10952301
Pfam: PF01554

2.A.66.1.3  Multidrug-resistance efflux pump, NorM (MdtK, NorE or YdhE) (Nishino and Yamaguchi 2001). Exports chloramphenicol, norfloxacin, enoxacin, phosphomycin, doxorubicin, trimethoprim, ethidium, deoxycholate, etc (Long et al., 2008). May also export signals for cell-cell communication (Yang et al., 2006).
Example: NorM (YdhE) of E. coli [Bacteria]
Substrates: deoxycholate, enoxacin, norfloxacin, trimethoprim, fosfomycin, chloramphenicol, doxorubicin, ethidium
Protein: mdtK (P37340) - Multidrug resistance protein MdtK - Escherichia coli (strain K12) - 12 TMS - Cell inner membrane / Multi-pass membrane protein
PMIDs: 9023191, 9097039, 9278503, 16397293, 16738553, 9661020, 9987140, 11566977, 12615854, 15919996
Pfam: PF01554

2.A.66.1.4  DNA damage-inducible protein F, DinF. Protects against oxidative stress and bile salts, possibly by pumping relevant compounds out of the cytoplasm (Rodríguez-Beltrán et al. 2012).
Example: DinF of E. coli [Bacteria]
Substrates: bile acid
Protein: dinF (P28303) - DNA damage-inducible protein F - Escherichia coli (strain K12) - 13 TMS - Cell inner membrane / Multi-pass membrane protein
PMIDs: 8265357, 9278503, 16738553, 15919996
Pfam: PF01554

2.A.66.1.5  Ethionine resistance protein, ERC1, of 581 aas and 11 TMSs in a 6 + 5 TMS arrangement. It catalyzes S-adenosyl methionine (SAM) accumulation in Sake yeast (Kanai et al. 2017).
Example: ERC1 (YHR032w) of Saccharomyces cerevisiae [Yeast]
Substrates: L-ethionine, S-adenosyl-L-methionine
Protein: ERC1 (P38767) - Ethionine resistance-conferring protein 1 - Saccharomyces cerevisiae (strain ATCC 204508 / S288c) (Baker's yeast) - 11 TMS - Membrane / Multi-pass membrane protein
PMIDs: 8091229, 16847258
Pfam: PF01554

2.A.66.1.6  Drug (norfloxacin, ciprofoxacin, ethidium, tetramethylammonium, pyrrolidinone, polyvinylpyrrolidone) resistance pump, Alf5 or DTOXIFICATION 19, DTX19, of 427 aas and 12 TMSs. Note: A. thaliana has 56 MATE transporters (Takanashi et al. 2013).
Example: Alf5 of Arabidopsis thaliana [Plants]
Substrates: tetramethylammonium, ciprofloxacin, norfloxacin, pyrrolidin-2-one, ethidium, poly(vinylpyrrolidone)
Protein: DTX19 (Q9LUH2) - Protein DETOXIFICATION 19 - Arabidopsis thaliana (Mouse-ear cress) - 12 TMS - Golgi apparatus membrane / Multi-pass membrane protein
PMIDs: 11130713
Pfam: PF01554

2.A.66.1.7  Cationic drug (4',6'-diamidino-2-phenylindole (DAPI), tetraphenylphosphonium (TPP), acriflavin, ethidium):Na+ antiporter, VmrA of 447 aas and 12 TMSs.
Example: VmrA of Vibrio parahaemolyticus [Bacteria]
Substrates: 3,6-diamino-10-methylacridinium chloride, sodium(1+), tetraphenylphosphonium, thiamine(1+) diphosphate, nifedipine, ethidium
Protein: Q93HR7 - VmrA - Vibrio parahaemolyticus - 12 TMS - Cell membrane / Multi-pass membrane protein
PMIDs: 11751837
Pfam: PF01554

2.A.66.1.8  Plasma membrane efflux pump, AtDTX1, for plant alkaloids, drugs (e.g., norfloxacin), antibiotics and Cd2+ (Li et al. 2002).
Example: AtDTX1 of Arabidopsis thaliana [Plants]
Substrates: cadmium(2+), norfloxacin, alkaloid, antimicrobial agent, drug
Protein: DTX1 (Q9SIA5) - Protein DETOXIFICATION 1 - Arabidopsis thaliana (Mouse-ear cress) - 12 TMS - Early endosome membrane / Multi-pass membrane protein
PMIDs: 10617197
Pfam: PF01554

2.A.66.1.9  Drug (norfloxacin, polymyxin B) resistance efflux pump, NorM, of 462 aas and 12 TMSs.
Example: NorM of Burkholderia vietnamiensis [Bacteria]
Substrates: polymyxin B1, norfloxacin
Protein: norM (Q9F5N7) - Multidrug resistance protein NorM - Burkholderia vietnamiensis - 12 TMS - Cell inner membrane / Multi-pass membrane protein
PMIDs: 12399047
Pfam: PF01554

2.A.66.1.10  Na -dependent cationic drug (ethidium, acriflavine, 2-N-methyl ellipticinium, berberine, norfloxacin, ciprofloxacin, rhodamine 6G, crystal violet, doxorubicin, novobiocin, enoxacin, and tetraphenylphosphonium chloride) efflux pump, NorM (Long et al. 2008). 3-d structures of the N. gonorrheae NorM transporter (96% identical to the N. miningitidis protein) have been solved complexed with three different substrates in a multidrug cavity and Cs (4HUN; Lu et al. 2013). Lu et al. an identified an uncommon cation-π interaction in the Na+-binding site located outside the drug-binding cavity and validated the biological relevance of both the substrate- and cation-binding sites by conducting drug resistance and transport assays. Additionally, they observed a potential rearrangement of at least two transmembrane helices upon Na+-induced drug export. They suggested that Na+ triggers multidrug extrusion by inducing protein conformational changes rather than by directly competing for the substrate-binding amino acids. However, see 2.A.66.1.32 where the opposite was concluded for a homologue that functions by drug:H+ antiport.
Example: NorM of Neisseria meningitidis [Bacteria]
Substrates: rhodamine 6G, 3,6-diamino-10-methylacridinium chloride, crystal violet, enoxacin, ciprofloxacin, norfloxacin, novobiocin, doxorubicin, ethidium, berberine
Protein: norM (Q9JV27) - Probable multidrug resistance protein NorM - Neisseria meningitidis serogroup A / serotype 4A (strain DSM 15465 / Z2491) - 12 TMS - Cell inner membrane / Multi-pass membrane protein
Structures: 4huk
PMIDs: 10761919
Pfam: PF01554

2.A.66.1.11  The Enhanced Disease Susceptibility Protein (EDS5), also called the Salicylate Induction Deficient (Sid1) protein; a chloroplast isochorismate exporter that exports isochorismate from the plastid to the cytosol (Rekhter et al. 2019).
Example: EDS5 of Arabidopsis thaliana chloroplasts [Plants]
Substrates: salicylate
Protein: DTX47 (Q945F0) - Protein DETOXIFICATION 47, chloroplastic - Arabidopsis thaliana (Mouse-ear cress) - 9 TMS - Membrane / Multi-pass membrane protein
PMIDs: 11826312, 10617198
Pfam: PF01554

2.A.66.1.12  Drug:H+ antiporter (benzalkonium chloride, fluoroquinolone, ethidium bromide, acriflavin, tetraphenylphosphonium chloride efflux pump), PmpM (He et al., 2004)BacteriaPmpM of Pseudomonas aeruginosa (Q9I3Y3)
Substrates: benzalkonium chloride, 3,6-diamino-10-methylacridinium chloride, ethidium bromide, hydron, fluoroquinolone antibiotic
Protein: pmpM (Q9I3Y3) - Multidrug resistance protein PmpM - Pseudomonas aeruginosa (strain ATCC 15692 / DSM 22644 / CIP 104116 / JCM 14847 / LMG 12228 / 1C / PRS 101 / PAO1) - 12 TMS - Cell inner membrane / Multi-pass membrane protein
PMIDs: 10984043, 14679249
Pfam: PF01554

2.A.66.1.13  Drug (monovalent and divalent biocides; fluoroquinolones including norfloxacin and ciprofloxacin) efflux pump, SvrA (MepA) (Kaatz et al., 2006). Also exports tigecycline (McAleese et al., 2005).
Example: SvrA of Staphylococcus aureus (Q2G140) [Bacteria]
Substrates: tigecycline, fluoroquinolone antibiotic
Protein: mepA (Q2G140) - Multidrug export protein MepA - Staphylococcus aureus (strain NCTC 8325 / PS 47) - 12 TMS - Cell membrane / Multi-pass membrane protein
PMIDs: 15855507, 12368457, 16569840
Pfam: PF01554

2.A.66.1.14  Human MATE1 electroneutral organocation:H antiporter (transports tetraethylammonium, TEA, and cimetidine as well as cisplatin and oxaliplatin) (Yonezawa et al., 2006). MATE1 also exports chloroquine across the luminal membrane (Müller et al., 2011). It has an established 13 TMS topology with the "extra" TMS in an extracellular C-terminal region that is not essential for function (Zhang et al., 2012). Also exports 1-methyl-4-phenylpyridinium (MPP), N-methylnicotinamide (NMN), metformin, creatinine, guanidine, procainamide, topotecan, estrone sulfate, acyclovir, cimetidine, ganciclovir and the zwitterionic cephalosporin, cephalexin and cephradin (Nigam 2015). Seems to also play a role in the uptake of oxaliplatin (a platinum anticancer agent). Able to transport paraquat (PQ or N,N-dimethyl-4-4'-bipiridinium); a widely used herbicid. Responsible for the secretion of cationic drugs across the brush border membranes (Tanihara et al. 2007). Nucleobases and nucleoside-derived anticancer and antiviral agents (flucytosine, cytarabine, gemcitabine, capecitabine) are novel drug substrates of this MATE1 transporter (Nies et al. 2023).
Example: SLC47A1 of Homo sapiens [Animals]
Substrates: tetraethylammonium, N-methyl-4-phenylpyridinium, paraquat, creatinine, chloroquine, flucytosine, cytarabine, capecitabine, cimetidine, estrone 3-sulfate, N-methylnicotinamide, cephalosporin, procainamide, acyclovir, ganciclovir, guanidine, gemcitabine, topotecan, metformin, oxaliplatin, cisplatin
Protein: SLC47A1 (Q96FL8) - Multidrug and toxin extrusion protein 1 - Homo sapiens (Human) - 13 TMS - Cell membrane / Multi-pass membrane protein
OMIM: 609832
PMIDs: 14702039, 15489334, 16330770, 16641166, 16996621, 17509534, 17582384, 17495125
Pfam: PF01554

2.A.66.1.15  Electroneutral Multidrug & Toxin Extrusion-1 organic cation:H+ antiporter (MATE-1). Exports tetraethylammonium (TEA) and cimetidine, and probably other organic cations, such as 1-methyl-4-phenylpyridinium, amiloride, imipramine, and quinidine (Ohta et al., 2006).
Example: MATE-1 of Rattus norvegicus (Q5I0E9) [Animals]
Substrates: hydron, N-methyl-4-phenylpyridinium, triethylamine, amiloride, cimetidine, quinidine, imipramine
Protein: Slc47a1 (Q5I0E9) - Multidrug and toxin extrusion protein 1 - Rattus norvegicus (Rat) - 13 TMS - Cell membrane / Multi-pass membrane protein
PMIDs: 16928787, 16850272, 15489334, 17047166, 17582384, 17296166, 17327464, 17473959
Pfam: PF01554

2.A.66.1.16  Electroneutral organic cation:H+ antiporter MATE2 (Hiasa et al., 2007). 50% identical to MATE1; 2.A.66.1.15. OCT3 and MATE2 genetic polymorphisms can give rise to poor responses to metformin in type 2 diabetes mellitus (Naem et al. 2024).
Example: MATE2 of Mus musculus (Q3V050) [Mammals]
Substrates: hydron, organic cation
Protein: Slc47a2 (Q3V050) - Multidrug and toxin extrusion protein 2 - Mus musculus (Mouse) - 13 TMS - Membrane / Multi-pass membrane protein
PMIDs: 17715386, 16141072, 19468303, 15489334
Pfam: PF01554

2.A.66.1.17  MATE efflux pump, MatE
Example: MatE of Tetrahymena thermophila [Ciliates]
Substrates: drug
Protein: TTHERM_01100510 (Q22BG1) - MATE efflux family protein - Tetrahymena thermophila (strain SB210) - 11 TMS

2.A.66.1.18  MATE1b (mediates tetraethylammonium (TEA) uptake with properties similar to that of mMATE1; localized in renal brush border membranes (Kobara et al., 2008)). Metazoa
Example: MATE1b of Mus musculus (Q8K0H1)
Substrates: triethylamine, drug
Protein: Slc47a1 (Q8K0H1) - Multidrug and toxin extrusion protein 1 - Mus musculus (Mouse) - 13 TMS - Cell membrane / Multi-pass membrane protein
PMIDs: 16141072, 19468303, 15489334, 16330770, 16641166, 17715386
Pfam: PF01554

2.A.66.1.19  JAT1 (transports nicotine and anabasine, and other alkaloids, such as hyoscyamine and berberine, but not flavonoids) (Morita et al., 2009).
Example: JAT1 of Nicotiana tabacum (B7ZGMO) [Plants]
Substrates: (S)-nicotine, (S)-atropine, anabasine, berberine
Protein: LOC107823048 (B7ZGM0) - Putative MATE transporter - Nicotiana tabacum (Common tobacco) - 12 TMS - Virion membrane / Single-pass type II membrane protein
Pfam: PF01554

2.A.66.1.20  Multidrug and Toxin Extrusion Protein 2, MATE-2 (catalyzes drug:H+ antiport; broad specificity, low affinity (50-3000 μM) for organic cationic and anionic compounds (Tanihara et al., 2007)). These include acyclovir (antiviral), cimetidine (histamine H2 receptor antagonist) and metformin (antidiabetic).
Example: SLC47A2 of Homo sapiens [Animals]
Substrates: hydron, cimetidine, adefovir, acyclovir, metformin, drug
Protein: SLC47A2 (Q86VL8) - Multidrug and toxin extrusion protein 2 - Homo sapiens (Human) - 13 TMS - Cell membrane / Multi-pass membrane protein
OMIM: 609833
PMIDs: 16807400, 14702039, 17974005, 15489334, 16996621, 17509534
Pfam: PF01554

2.A.66.1.21  H+-coupled multidrug efflux pump, AbeM (most like 2.A.66.1.2, NorM of Vibrio cholerae) (Su et al., 2005). Exports norfloxacin, ciprofloxacin, DAPI, acriflavin, Hoechst 33342, daunorubicin, doxorubicin, and ethidium (Su et al., 2005) as well as carbapenem (AlQumaizi et al. 2022).
Example: AbeM of Acinetobacter baumannii (Q5FAM9) [Bacteria]
Substrates: hydron, 2'-(4-ethoxyphenyl)-5-(4-methylpiperazin-1-yl)-2,5'-bibenzimidazole, ciprofloxacin, norfloxacin, nifedipine, doxorubicin, daunorubicin, ethidium
Protein: abeM (Q5FAM9) - Multidrug efflux pump AbeM - acinetobacter baumannii - 12 TMS - Cell membrane / Multi-pass membrane protein
PMIDs: 16189122
Pfam: PF01554

2.A.66.1.22  Quinolone:H+ antiporter, EmmdR. Substates include benzalkonium chloride, norfloxacin, ciprofloxacin, levofloxacin, ethidium bromide, acriflavine, rhodamine 6G and trimethoprim.
Example: EmmdR of Enterobacter cloacae (D5CJ69) [Bacteria]
Substrates: rhodamine 6G, benzalkonium chloride, 3,6-diamino-10-methylacridinium chloride, ethidium bromide, hydron, levofloxacin, ciprofloxacin, norfloxacin, trimethoprim, quinolone
Protein: D5CJ69 - MATE efflux family protein - Enterobacter cloacae subsp. cloacae (strain ATCC 13047 / DSM 30054 / NBRC 13535 / NCDC 279-56) - 11 TMS
PMIDs: 20207761
Pfam: PF01554

2.A.66.1.23  MDR efflux pump, YeeO (NorA) (81.8% identical to 2.A.66.1.22). Transports dipeptides (see 2.A.1.2.55) (Hayashi et al., 2010). Also exports both flavin mononucleotide (FMN) and flavin adenine dinucleotide (FAD). However, significant amounts of flavins were trapped intracellularly when YeeO was produced. Wild-type E. coli secretes 3 flavins (riboflavin, FMN, and FAD), so it must have additional flavin transporters (McAnulty and Wood 2014).
Example: YeeO of E. coli (P76352) [Bacteria]
Substrates: dipeptide, FMN, FAD
Protein: yeeO (P76352) - Probable FMN/FAD exporter YeeO - Escherichia coli (strain K12) - 12 TMS - Cell inner membrane / Multi-pass membrane protein
PMIDs: 9097040, 9278503, 16738553
Pfam: PF01554

2.A.66.1.24  FRD3 efflux pump for citrate; involved in iron homeostasis. Localized to the pericycle and vascular cylinder of roots; loads citrate into xylem tissues facilitating iron transport from the roots to the shoots; null mutants are sterile (Green and Rogers 2004; Roschzttardtz et al., 2011; Durrett et al., 2007).
Example: FRD3 of Arabidopsis thaliana (Q9SFB0) [Plants]
Substrates: citrate salt
Protein: DTX43 (Q9SFB0) - Protein DETOXIFICATION 43 - Arabidopsis thaliana (Mouse-ear cress) - 12 TMS - Cell membrane / Multi-pass membrane protein
PMIDs: 12172022, 11130713, 14593172, 11739388, 15310833, 17351051, 18826429
Pfam: PF01554

2.A.66.1.25  Probable multidrug resistance protein YoeA
Example: YoeA of Bacillus subtilis [Bacilli]
Substrates: drug
Protein: yoeA (O34474) - Multidrug resistance transport protein YoeA - Bacillus subtilis (strain 168) - 12 TMS - Cell membrane / Multi-pass membrane protein
PMIDs: 9384377, 19383706
Pfam: PF01554

2.A.66.1.26  Uncharacterized transporter MJ0709ArchaeaMJ0709 of Methanocaldococcus jannaschii
Protein: MJ0709 (Q58119) - Uncharacterized transporter MJ0709 - Methanocaldococcus jannaschii (strain ATCC 43067 / DSM 2661 / JAL-1 / JCM 10045 / NBRC 100440) (Methanococcus jannaschii) - 12 TMS - Cell membrane / Multi-pass membrane protein
PMIDs: 8688087
Pfam: PF01554

2.A.66.1.27  Probable multidrug resistance protein NorM (Multidrug-efflux transporter)Bacteria
Example: NorM of Caulobacter crescentus
Substrates: drug
Protein: norM (P58163) - Probable multidrug resistance protein NorM - Caulobacter vibrioides (strain ATCC 19089 / CIP 103742 / CB 15) (Caulobacter crescentus) - 12 TMS - Cell inner membrane / Multi-pass membrane protein
PMIDs: 11259647
Pfam: PF01554

2.A.66.1.28  Probable multidrug resistance protein NorM (Multidrug-efflux transporter)Bacteria
Example: NorM of Thermotoga maritima
Substrates: drug
Protein: norM (Q9WZS2) - Probable multidrug resistance protein NorM - Thermotoga maritima (strain ATCC 43589 / DSM 3109 / JCM 10099 / NBRC 100826 / MSB8) - 12 TMS - Cell membrane / Multi-pass membrane protein
PMIDs: 10360571
Pfam: PF01554

2.A.66.1.29  MATE exporter protein
Example: MATE exporter protein of Myxococcus xanthus [Proteobacteria]
Substrates: drug
Protein: Q1CXF2 - MATE efflux family protein - Myxococcus xanthus (strain DK 1622) - 12 TMS

2.A.66.1.30  Ciprofloxacin export permease, AbeM2
Example: AbeM2 of Acinetobacter baumannii [Proteobacteria]
Substrates: ciprofloxacin
Protein: A3M7T5 - Putative multidrug resistance pump - Acinetobacter baumannii (strain ATCC 17978 / NCDC KC 755) - 12 TMS

2.A.66.1.31  Ciprofloxacin efflux pump, AbeM4 (Eijkelkamp et al. 2011).
Example: AbeM4 of Acinetobacter baumannii [Proteobacteria]
Substrates: ciprofloxacin
Protein: A3MA65 - MATE family drug transporter - Acinetobacter baumannii (strain ATCC 17978 / NCDC KC 755) - 12 TMS

2.A.66.1.32  Multidrug:proton antiporter of the DinF subfamily. The structure has been solved to 3.2 Å resolution with and without the substrate, Rhodamine 6 G. The 12 TMSs show asymmetry with a membrane-embedded substrate-binding chamber. Direct competition between the H+ and the substrate during transport was suggested (Lu et al. 2013). However, the opposite was suggested for a sodium antiporter (see TC# 2.A.66.1.10).
Example: DinF-like MDR pump of Bacillus halodurans [Proteobacteria]
Substrates: hydron, drug
Protein: Q9KAX3 - BH2163 protein - Bacillus halodurans (strain ATCC BAA-125 / DSM 18197 / FERM 7344 / JCM 9153 / C-125) - 12 TMS
Structures: 4LZ6, 4LZ9, 5C6N, 5C6O

2.A.66.1.33  MDR efflux pump for quinolones (moxifloxacin, ciprofloxacin and levofloxacin) of 456 aas, DinF (Tocci et al. 2013).
Example: DinF of Streptococcus pneumoniae [Firmicutes]
Substrates: levofloxacin, ciprofloxacin, moxifloxacin
Protein: I6L8P4 - MATE efflux family protein DinF - Streptococcus pneumoniae serotype 4 (strain ATCC BAA-334 / TIGR4) - 12 TMS

2.A.66.1.34  MATE MDR exporter of 411 aas, SP2065 (Tocci et al. 2013). Exports novobiocin.
Example: SP2065 of Streptococcus pneumoniae [Firmicutes]
Substrates: novobiocin
Protein: Q97NG5 - MATE efflux family protein - Streptococcus pneumoniae serotype 4 (strain ATCC BAA-334 / TIGR4) - 12 TMS

2.A.66.1.35  Citrate-specific transporter of 538 aas, MATE1. Necessary for iron supply to the nodule infection zone (Takanashi et al. 2013).
Example: MATE1 of Lotus japonicus [Plants]
Substrates: citrate salt
Protein: S6APG9 - MATE efflux family protein - Lotus japonicus - 10 TMS

2.A.66.1.36  Multidrug exporter, DinF, of 457 aas. Exports various toxic compounds, including antibiotics, phytoalexins, and detergents. Mutants are less virulent on the tomato plant than the wild-type strain (Brown et al. 2007).
Example: DinF of Ralstonia solanacearum (Pseudomonas solanacearum) [Proteobacteria]
Substrates: drug
Protein: Q8XT32 - Probable dna-damage-inducible f transmembrane protein - Ralstonia solanacearum (strain GMI1000) - 12 TMS

2.A.66.1.37  Multidrug resistance protein, CdeA of 441 aas. Exports ethidium bromide, fluoroquinolone and acriflavin but had no effect on susceptibility to the following antibiotics: norfloxacin, ciprofloxacin, gentamicin, erythromycin, tetracyclin, and chloramphenicol (Dridi et al. 2004). May be a Na+ antiporter.
Example: CdeA of Clostridium difficile [CdeA of Clostridium difficile]
Substrates: 3,6-diamino-10-methylacridinium chloride, ethidium bromide, sodium(1+), fluoroquinolone antibiotic
Protein: Q7WZ38 - EA protein - Peptoclostridium difficile - 12 TMS

2.A.66.1.38  Homologue of Mte1 of Tricholomp vaccinum of 588 aas which mediates detoxification of xenobiotics and metal ions such as Cu, Li, Al, and Ni, as well as secondary plant metabolites (Schlunk et al. 2015).
Example: Mte1 homologue of Moniliophthora roreri (Cocoa frosty pod rot fungus) (Crinipellis roreri) [Fungi]
Substrates: copper(2+), lithium atom, aluminium atom, nickel atom, drug
Protein: V2Y999 - Multidrug oligosaccharidyl-lipid polysaccharide flippase - Moniliophthora roreri (strain MCA 2997) (Cocoa frosty pod rot fungus) - 12 TMS

2.A.66.1.39  Jasmonate-inducible alkaloid transporter-2, JAT2.Transports nicotine and other alkaloids into the tonoplast vacuole for sequestration (Chen et al. 2015; Shitan et al. 2014).
Example: JAT2 of Nicotiana tabacum [Plants]
Substrates: (S)-nicotine, alkaloid
Protein: LOC107779024 (A0A077LAP2) - Length: - Nicotiana tabacum

2.A.66.1.40  Putative MDR or polysaccharide exporter of 514 aas and 12 TMSs
Example: Exporter of Treponema succinifaciens [Spirochaetes]
Substrates: polysaccharide, drug
Protein: F2NVG7 - Polysaccharide biosynthesis protein - Treponema succinifaciens (strain ATCC 33096 / DSM 2489 / 6091) - 14 TMS

2.A.66.1.41  Na+-coupled multidrug efflux pump, PdrM (Hashimoto et al. 2013). Confers resistance to several antibacterial agents including norfloxacin, acriflavine, and 4',6-diamidino-2-phenylindole (DAPI).
Example: PdrM of Streptococcus pneumoniae [Firmicutes]
Substrates: 3,6-diamino-10-methylacridinium chloride, sodium(1+), norfloxacin, nifedipine
Protein: norM (Q8DPQ6) - Probable multidrug resistance protein NorM - Streptococcus pneumoniae (strain ATCC BAA-255 / R6) - 12 TMS - Cell membrane / Multi-pass membrane protein

2.A.66.1.42  Paralytic shellfish toxin (PST; including saxitoxin (STX)) exporter, SxtM, of 464 aas (Soto-Liebe et al. 2013). These toxins, which block Na+ channels, are produced by cyanobacteria and dinoflagellates, and >30 such natural alkaloids are known (Soto-Liebe et al. 2012).
Example: SxtM of Cylindrospermopsis raciborskii [Cyanobacteria]
Substrates: decarbamoylsaxitoxin
Protein: J7KFV5 - SxtM - Cylindrospermopsis raciborskii MVCC14 - 12 TMS

2.A.66.1.43  MATE1 of 563 aas and 12 TMSs. Involved in aluminum resistance (Maron et al. 2013).
Example: MATE1 of Zea mays (Maize)
Substrates: aluminium(3+)
Protein: D2CYA4 - MATE efflux family protein - Zea mays (Maize) - 12 TMS

2.A.66.1.44  Transparent Testa 12 (TT12), also called Protein DETOXIFICATION, is a valuolar transporter of proanthocyanidins (PAs). It transports these compounds from the cytoplasm into the vacuolar lumen (Gao et al. 2015).
Example: TT12 of Gossypium hirsutum (Upland cotton) (Gossypium mexicanum)
Substrates: proanthocyanidin
Protein: U3NGY8 - Protein DETOXIFICATION - Gossypium hirsutum (Upland cotton) - 12 TMS

2.A.66.1.45  Damage inducible multidrug resistance protein F, DinF of 455 aas and 12 TMSs. An x-ray structure is available (Radchenko et al. 2015).
Example: DinF of Pyrococcus furiosus
Substrates: drug
Protein: Q8TZX5 - Damage-inducible protein (DinF homolog) - Pyrococcus furiosus (strain ATCC 43587 / DSM 3638 / JCM 8422 / Vc1) - 12 TMS

2.A.66.1.46  Saxitoxin, STX, exporter, SxtF; also exports fluoroquinolone, suggesting it is an MDR pump (Ongley et al. 2016).
Example: SxtF of Cylindrospermopsis raciborskii
Substrates: decarbamoylsaxitoxin, fluoroquinolone antibiotic
Protein: J7KE41 - SxtF - Cylindrospermopsis raciborskii MVCC14 - 12 TMS

2.A.66.1.47  Saxitoxin, STX, exporter, SxtM; also exports fluoroquinolone, suggesting it is an MDR pump (Ongley et al. 2016).
Example: SxtM of Aphanizomenon sp. NH-5 (Anabaena circinalis)
Substrates: decarbamoylsaxitoxin, fluoroquinolone antibiotic
Protein: C3RVM5 - SxtM - Aphanizomenon sp. NH-5 - 12 TMS

2.A.66.1.48  MATE transporter. ClbM, of 479 aas and 12 TMSs, ClbM. Exports precolibactin, a genotoxin made by a polyketide complex in E. coli, that generates double strand breaks in the DNA (Mousa et al. 2016). The 3-d structure is available (PDB# 4Z3N).
Example: ClbM of E. coli
Protein: Q0P7K3 - MATE efflux family protein - Escherichia coli - 12 TMS
Structures: 4z3n, 4Z3P

2.A.66.1.49  MATE family transporter of 475 aas and 12 TMSs in a 6 + 6 TMS pseudosymmetic arrangement. The 3-d structure has been determined at 2.9 Å resolution (Tanaka et al. 2017). The protein possesses a negatively charged internal pocket with an outward-facing shape. This structure was determined for the C. sativa orthologue of the C. rubella protein, the sequence of which is 94% identical to the one provided here.
Example: CasMATE of Capsella rubella
Protein: R0G998 - Protein DETOXIFICATION - Capsella rubella - 12 TMS
Structures: 5YCK

2.A.66.1.50  Detoxification protein, DTX35, of 614 aas and 12 TMSs, also called FLOWER FLAVONOID TRANSPORTER (FFT), encodes a MATE family transporter in Arabidopsis thaliana. FFT (AtDTX35) is highly transcribed in floral tissues, the transcript being localized to epidermal guard cells, including those of the anthers, stigma, siliques and nectaries (Thompson et al. 2010). The absence of FFT affects flavonoid levels in the plant. Moreover, root growth, seed development and germination, and pollen development, release and viability are all affected (Thompson et al. 2010). Also functions as a chloride channel, which, together with DTX33, is essential for turgor regulation (Zhang et al. 2017). Involved in floral development (Song et al. 2017). Dietary ilavonoid absorption facilitates the development and utilization of functional foods or dietary supplements (Fu et al. 2024).
Example: DTX35 of Arabidopsis thaliana
Protein: DTX35 (F4JTB2) - Protein DETOXIFICATION - Arabidopsis thaliana (Mouse-ear cress) - 12 TMS

2.A.66.1.51  Multidrug resistance efflux pump, Detoxification 48, DTX48. Functions as a multidrug and toxin extrusion transporter. Contributes to iron homeostasis during stress responses and senescence (Seo et al. 2012). Overexpression of DTX48 alters shoot developmental programs leading to a loss of apical dominance phenotype (Wang et al. 2015).
Example: DTX48 of Arabidopsis thaliana (Mouse-ear cress)
Substrates: drug
Protein: DTX48 (Q9SLV0) - Protein DETOXIFICATION 48 - Arabidopsis thaliana (Mouse-ear cress) - 12 TMS - Golgi apparatus membrane / Multi-pass membrane protein

2.A.66.1.52  Detoxification protein 14, DTX14, of 485 aas and 12 TMSs. This MATE family (MOP superfamily) proter extrduces xenobiotics from the cell. It's 3-d structure is known to 2.6 Å resolution (Miyauchi et al. 2017). Its carboxy-terminal lobe (C-lobe) contains an extensive hydrogen-bonding network with well-conserved acidic residues, as demonstrated by structure-based mutational analyses. The analyses suggest that the transport mechanism involves a structural change of transmembrane helix 7, induced by the formation of a hydrogen-bonding network upon the protonation of the conserved acidic residue in the C-lobe (Miyauchi et al. 2017).
Example: DTX14 of Arabidopsis thaliana
Substrates: xenobiotic
Protein: DTX14 (Q9C994) - Protein DETOXIFICATION 14 - Arabidopsis thaliana (Mouse-ear cress) - 12 TMS - Membrane / Multi-pass membrane protein
Structures: 5Y50

2.A.66.1.53  Citrate exporter, MATE1 or DETOXIFICATION, of 553 aas and 12 probable TMSs. It's activity gives rise to aluminum (Al3+) tolerance (Garcia-Oliveira et al. 2014). 98% identical to the rye and barley orthologs (Zhou et al. 2013).
Example: MATE1 of Tritium aestivum (Wheat)
Substrates: citrate salt
Protein: L7XA38 - Protein DETOXIFICATION - Triticum aestivum (Wheat) - 10 TMS

2.A.66.1.54  MATE2 or Detoxification 47 (DTX47) of 543 aas and 12 TMSs. The orthologs from several plants have been sequenced and characterized (i.e., wheat; potato) (Li et al. 2018). This protein may be a citrate and salicylate exporter and promote resistance to aluminum (Al3+) (Garcia-Oliveira et al. 2018). It may also transport cyanidine-3-glucoside (anthocyanin) (Saad et al. 2023).
Example: MATE2 of Arabidopsis thaliana
Substrates: citrate salt, salicylate
Protein: DTX44 (Q84K71) - Protein DETOXIFICATION 44, chloroplastic - Arabidopsis thaliana (Mouse-ear cress) - 12 TMS - Plastid / Multi-pass membrane protein

2.A.66.1.55  MATE drug:sodium symporter of 461 aas and 12 TMSs. Several crystal structures are known (3VVO, 3VVP, 3VVR, 3VVS, 6FHZ, 6GWH) in several distinct apo-form conformations, and in complexes with a derivative of the antibacterial drug norfloxacin and three in vitro selected thioether-macrocyclic peptides, at 1.8 - 3.0 Å resolutions. The structures, combined with functional analyses, showed that the protonation of Asp 41 on the N-terminal lobe induces the bending of TMS1, which in turn collapses the N-lobe cavity, thereby extruding the substrate drug to the extracellular space. Moreover, the macrocyclic peptides bind the central cleft in distinct manners, which correlate with their inhibitory activities (Tanaka et al. 2013). The Na+-binding site, in the N-lobe of this transporter, is selective against K+, weakly specific against H+, and broadly conserved among prokaryotic MATEs (Ficici et al. 2018). The inward-facing state was obtained after crystallization in the presence of native lipids (Zakrzewska et al. 2019). The transition from the outward-facing state to the inward-facing state involves rigid body movements of TMSs 2-6 and 8-12 to form an inverted V, facilitated by a loose binding of TMS1 and TMS7 to their respective bundles and their conformational flexibility. The inward-facing structure of PfMATE in combination with the outward-facing one supports an alternating access mechanism for MATE family transporters (Zakrzewska et al. 2019).
Example: MOP superfamily transporter of Pyrococcus furiosus
Substrates: norfloxacin, xenobiotic
Protein: Q8U2X0 - Uncharacterized protein - Pyrococcus furiosus (strain ATCC 43587 / DSM 3638 / JCM 8422 / Vc1) - 12 TMS
Structures: 3VVN, 3VVO, 3VVP, 3VVR, 3VVS, 3W4T, 3WBN, 4MLB, 6FHZ, 6GWH, 6HFB

2.A.66.1.56  MATE transporter,DETOXIFICATION 4, DTX4 or At2g04070, of 476 aas and 12 TMSs. May transport alkaloids, heavy metals, bile salts, organic acids amd organic amines (Li et al. 2018).
Example: DTX4 of Arabidopsis thaliana (Mouse-ear cress)
Substrates: bile salt, amine, organic acid, alkaloid
Protein: DTX4 (Q9SIA3) - Protein DETOXIFICATION 4 - Arabidopsis thaliana (Mouse-ear cress) - 12 TMS - Membrane / Multi-pass membrane protein

2.A.66.1.57  DETOXIFICATION 41, DTX41, TDS3, TT12 of 507 aas and 12 TMSs. Acts as a flavonoid/H+-antiporter that controls the vacuolar sequestration of flavonoids in the seed coat endothelium (Debeaujon et al. 2001; Marinova et al. 2007). May also transport the anthocyanin cyanidin-3-O-glucoside (Marinova et al. 2007) and epicatechin 3'-O-glucoside (Zhao and Dixon 2009). These results have been confirmed in Daucus carota and other plants (Saad et al. 2023). A similar protein in Petunia hybrida, PhMATE1 transports antocyanins (flavanoids involved in flower color) and has 11 TMSs (Yuan et al. 2023). Soybean oil may facilitate interactions with flavonoids to form more stable and compact fatty acid-flavonoid complexes (Fu et al. 2024).
Example: DTX41 of Arabidopsis thaliana (Mouse-ear cress)
Substrates: anthocyanin cation, flavonoid
Protein: DTX41 (Q9LYT3) - Protein DETOXIFICATION 41 - Arabidopsis thaliana (Mouse-ear cress) - 12 TMS - Vacuole membrane / Multi-pass membrane protein